Reaction: Squalene <-> Hopanoid (SABIO-RK)
Pathways: Ubiquinone and other terpenoid-quinone biosynthesis
KEGG Reaction: R02876
MetaNetX Reaction: MNXR147890

Alicyclobacillus acidocaldarius: squalene---hopene cyclase (EC 5.4.99.17), shc (P33247). Source: Site-directed mutagenesis experiments on the putative deprotonation site of squalene-hopene cyclase from Alicyclobacillus acidocaldarius (PMID 15056909).
  Squalene => Hopanoid; rate law Michaelis-Menten; recombinant; pH 6, 45 °C; concentration(unknown compound) 0.001 mg/ml, Km(Squalene) 1.62e-05 M, kcat 1.027 s^-1, kcat/Km(Squalene) 6.317e+04 M^-1 s^-1
  Squalene => Hopanoid